Protein phosphatase inhibitor
Organism: Homo sapiens
Source: UniProt keyword, keyword

Members (30):
ARPP19, ELFN1, ELFN2, ENSA, PABIR1, PHACTR1, PHACTR2, PHACTR3, PPP1R11, PPP1R14A, PPP1R14B, PPP1R14C, PPP1R14D, PPP1R17, PPP1R1A, PPP1R1B, PPP1R1C, PPP1R2, PPP1R26, PPP1R27, PPP1R2B, PPP1R2C, PPP1R2P1, PPP1R35, PPP1R36, PPP1R37, PPP1R8, SH3RF2, TPRN, URI1